Organism: Arabidopsis thaliana (Mouse-ear cress)

Member: Phosphatidylinositol N-acetylglucosaminyltransferase subunit P, gene At1g61280, UniProt O64792, EC 2.4.1.198
  a 1,2-diacyl-sn-glycero-3-phospho-(1D-myo-inositol) + UDP-N-acetyl-alpha-D-glucosamine = a 6-(N-acetyl-alpha-D-glucosaminyl)-1-(1,2-diacyl-sn-glycero-3-phospho)-1D-myo-inositol + UDP + H(+) [RHEA:14789]
  Location: Membrane; Multi-pass membrane protein
Member: Phosphatidylinositol N-acetylglucosaminyltransferase subunit A, gene PIGA (At3g45100), UniProt Q94BX4, EC 2.4.1.198
  a 1,2-diacyl-sn-glycero-3-phospho-(1D-myo-inositol) + UDP-N-acetyl-alpha-D-glucosamine = a 6-(N-acetyl-alpha-D-glucosaminyl)-1-(1,2-diacyl-sn-glycero-3-phospho)-1D-myo-inositol + UDP + H(+) [RHEA:14789]
  Location: Rough endoplasmic reticulum membrane; Single-pass membrane protein
  Function: Necessary for the synthesis of N-acetylglucosaminyl-phosphatidylinositol, the very early intermediate in GPI-anchor biosynthesis (Probable). Required for pollen germination and pollen tube growth (PubMed:14671020).
  Evidence for the pathway: curator inference
Member: Phosphatidylinositol N-acetylglucosaminyltransferase subunit C, gene PIGC (At2g34980), UniProt O64761, EC 2.4.1.198
  a 1,2-diacyl-sn-glycero-3-phospho-(1D-myo-inositol) + UDP-N-acetyl-alpha-D-glucosamine = a 6-(N-acetyl-alpha-D-glucosaminyl)-1-(1,2-diacyl-sn-glycero-3-phospho)-1D-myo-inositol + UDP + H(+) [RHEA:14789]
  Location: Endoplasmic reticulum membrane; Multi-pass membrane protein
  Evidence for the pathway: curator inference
Member: GPI mannosyltransferase 1, gene PIGM (At5g22130), UniProt Q500W7, EC 2.4.1.-
  Location: Endoplasmic reticulum membrane; Multi-pass membrane protein
  Function: Mannosyltransferase involved in glycosylphosphatidylinositol-anchor biosynthesis. Transfers the first alpha-1,4-mannose to GlcN-acyl-PI during GPI precursor assembly.

Pathway: glycosylphosphatidylinositol-anchor biosynthesis (glycolipid biosynthesis) in Arabidopsis thaliana (Mouse-ear cress).
